Acyl-coenzyme A dehydrogenase (fadE, PA2815); also called ACDH

Organism: Pseudomonas aeruginosa PAO1
General function: Involved in acyl-CoA dehydrogenase activity
Specific function: Catalyzes the dehydrogenation of acyl-CoA

Reactions
Butanoyl-CoA + FAD <=> FADH2 + Crotonoyl-CoA
a 2,3,4-saturated fatty acyl CoA + ETF-Oxidized => a trans-2-enoyl-CoA + ETF-Reduced

Metabolites
(2E)-Decenoyl-CoA; (2E)-Dodecenoyl-CoA; (2E)-Hexadecenoyl-CoA; (2E)-Octenoyl-CoA; (2E)-Tetradecenoyl-CoA; Butyryl-CoA; Crotonoyl-CoA; Decanoyl-CoA (N-C10:0CoA); FAD; FADH2; Hexanoyl-CoA; Lauroyl-CoA; Octanoyl-CoA; Palmityl-CoA; Stearoyl-CoA; Tetradecanoyl-CoA; trans-2-Hexenoyl-CoA; Trans-Octadec-2-enoyl-CoA

Gene Ontology
Function: acyl-CoA dehydrogenase activity; adenyl nucleotide binding; binding; catalytic activity; FAD or FADH2 binding; nucleoside binding; oxidoreductase activity; oxidoreductase activity, acting on the CH-CH group of donors; purine nucleoside binding
Process: carboxylic acid metabolic process; cellular metabolic process; fatty acid beta-oxidation; fatty acid beta-oxidation using acyl-CoA dehydrogenase; fatty acid catabolic process; fatty acid metabolic process; metabolic process; monocarboxylic acid metabolic process; organic acid metabolic process; oxidation reduction; oxoacid metabolic process